RHEA:60748: (Z,S)-pyrethrolone + (1R,3R)-pyrethroyl-CoA = pyrethrin II + CoA

Left side:
- (Z,S)-pyrethrolone: CHEBI:39111; formula C11H14O2, charge 0; SMILES C=C/C=C\CC1=C(C)[C@@H](O)CC1=O
- (1R,3R)-pyrethroyl-CoA [(1R,3R)-pyrethroyl-CoA(4−)]: CHEBI:143953; formula C32H46N7O19P3S, charge -4; SMILES COC(=O)/C(C)=C/[C@@H]1[C@@H](C(=O)SCCNC(=O)CCNC(=O)[C@H](O)C(C)(C)COP(=O)([O-])OP(=O)([O-])OC[C@H]2O[C@@H](n3cnc4c(N)ncnc43)[C@H](O)[C@@H]2OP(=O)([O-])[O-])C1(C)C
Right side:
- pyrethrin II: CHEBI:27474; formula C22H28O5, charge 0; SMILES C=C/C=C\CC1=C(C)[C@@H](OC(=O)[C@@H]2[C@@H](/C=C(\C)C(=O)OC)C2(C)C)CC1=O
- CoA [coenzyme A(4−)]: CHEBI:57287; formula C21H32N7O16P3S, charge -4; SMILES CC(C)(COP(=O)([O-])OP(=O)([O-])OC[C@H]1O[C@@H](n2cnc3c(N)ncnc32)[C@H](O)[C@@H]1OP(=O)([O-])[O-])[C@@H](O)C(=O)NCCC(=O)NCCS
Reaction SMILES (left to right): C=C/C=C\CC1=C(C)[C@@H](O)CC1=O.COC(=O)/C(C)=C/[C@@H]1[C@@H](C(=O)SCCNC(=O)CCNC(=O)[C@H](O)C(C)(C)COP(=O)([O-])OP(=O)([O-])OC[C@H]2O[C@@H](N3C=NC4=C3N=CN=C4N)[C@H](O)[C@@H]2OP(=O)([O-])[O-])C1(C)C>>C=C/C=C\CC1=C(C)[C@@H](OC(=O)[C@@H]2[C@@H](/C=C(\C)C(=O)OC)C2(C)C)CC1=O.CC(C)(COP(=O)([O-])OP(=O)([O-])OC[C@H]1O[C@@H](N2C=NC3=C2N=CN=C3N)[C@H](O)[C@@H]1OP(=O)([O-])[O-])[C@@H](O)C(=O)NCCC(=O)NCCS
Status: approved, chemically balanced.

Enzymes curated in Swiss-Prot (1 proteins, 1 organisms):
- Tanacetum cinerariifolium (Dalmatian daisy) (Chrysanthemum cinerariifolium): GLIP, GDSL lipase (H6U1I8; physiological direction left-to-right; experimental; PMID:22385412)

Literature: PMID:22385412
